# PSD4
Organism: Homo sapiens
Identifier: Q8NDX1
Protein name: PH and SEC7 domain-containing protein 4

Regulation collected from pathway and interaction resources:
- GATA2 (Endothelial transcription factor GATA-2) induces transcription of PSD4 [DoRothEA-A, JASPAR, ORegAnno, PAZAR, DoRothEA confidence A; PMID 22951020]
- Binding partners, no direction known: LDLRAP1 [HINT, HuRI, IntAct; PMID 25910212, 33961781, 32296183]

Intercellular roles and location: intracellular, plasma membrane